Ozone (part 18 of 32)
Mus musculus, Comparative Toxicogenomics Database, MeSH D010126

- [Air Pollutants results in increased abundance of [Ozone co-treated with Soot]] which results in increased expression of MARCO mRNA (PMID 34911549)
- [Air Pollutants results in increased abundance of Ozone] which results in increased expression of MARCO mRNA (PMID 27106289, 34911549)
- TTPA protein affects the reaction [Ozone results in increased expression of MARCO mRNA] (PMID 19555225)
- [Air Pollutants results in increased abundance of [Ozone co-treated with Soot]] which results in increased expression of MARS2 mRNA (PMID 34911549)
- [Air Pollutants results in increased abundance of Ozone] which results in increased expression of MARS2 mRNA (PMID 34911549)
- [Air Pollutants results in increased abundance of [Ozone co-treated with Soot]] which results in decreased expression of MARVELD1 mRNA (PMID 34911549)
- [Air Pollutants results in increased abundance of [Ozone co-treated with Soot]] which results in increased expression of MARVELD3 mRNA (PMID 34911549)
- [Air Pollutants results in increased abundance of Ozone] which results in increased expression of MAST2 mRNA (PMID 34911549)
- [Air Pollutants results in increased abundance of [Ozone co-treated with Soot]] which results in increased expression of MASTL mRNA (PMID 34911549)
- [Air Pollutants results in increased abundance of Ozone] which results in increased expression of MASTL mRNA (PMID 27106289, 34911549)
- [Air Pollutants results in increased abundance of [Ozone co-treated with Soot]] which results in increased expression of MAT1A mRNA (PMID 34911549)
- [Air Pollutants results in increased abundance of Ozone] which results in increased expression of MAT1A mRNA (PMID 27106289, 34911549)
- [Air Pollutants results in increased abundance of [Ozone co-treated with Soot]] which results in decreased expression of MAT2A mRNA (PMID 34911549)
- [Air Pollutants results in increased abundance of Ozone] which results in increased expression of MATN4 mRNA (PMID 34911549)
- TTPA protein affects the reaction [Ozone results in increased expression of MBD1 mRNA] (PMID 19555225)
- [MBL1 co-treated with MBL2] promotes the reaction [[Air Pollutants results in increased abundance of Ozone] which results in increased expression of MT2 mRNA] (PMID 27106289)
- [MBL1 co-treated with MBL2] promotes the reaction [[Air Pollutants results in increased abundance of Ozone] which results in increased expression of NLRP10 mRNA] (PMID 27106289)
- [MBL1 co-treated with MBL2] promotes the reaction [[Air Pollutants results in increased abundance of Ozone] which results in increased expression of NLRP4B mRNA] (PMID 27106289)
- [MBL1 co-treated with MBL2] promotes the reaction [[Air Pollutants results in increased abundance of Ozone] which results in increased expression of NLRP6 mRNA] (PMID 27106289)
- [MBL1 co-treated with MBL2] promotes the reaction [[Air Pollutants results in increased abundance of Ozone] which results in increased expression of NTN1 mRNA] (PMID 27106289)
- [MBL1 co-treated with MBL2] promotes the reaction [[Air Pollutants results in increased abundance of Ozone] which results in increased expression of RFTN1 mRNA] (PMID 27106289)
- [Air Pollutants results in increased abundance of [Ozone co-treated with Soot]] which results in increased expression of MBNL3 mRNA (PMID 34911549)
- [Air Pollutants results in increased abundance of Ozone] which results in increased expression of MBNL3 mRNA (PMID 27106289, 34911549)
- [Air Pollutants results in increased abundance of [Ozone co-treated with Soot]] which results in increased expression of MBOAT1 mRNA (PMID 34911549)
- [Air Pollutants results in increased abundance of [Ozone co-treated with Soot]] which results in increased expression of MC5R mRNA (PMID 34911549)
- [Air Pollutants results in increased abundance of Ozone] which results in increased expression of MC5R mRNA (PMID 34911549)
- [Air Pollutants results in increased abundance of [Ozone co-treated with Soot]] which results in decreased expression of MCC mRNA (PMID 34911549)
- [Air Pollutants results in increased abundance of Ozone] which results in decreased expression of MCC mRNA (PMID 34911549)
- [Air Pollutants results in increased abundance of [Ozone co-treated with Soot]] which results in increased expression of MCEMP1 mRNA (PMID 34911549)
- [Air Pollutants results in increased abundance of Ozone] which results in increased expression of MCEMP1 mRNA (PMID 34911549)
- [Air Pollutants results in increased abundance of [Ozone co-treated with Soot]] which results in decreased expression of MCF2L mRNA (PMID 34911549)
- [Air Pollutants results in increased abundance of Ozone] which affects the expression of MCF2L mRNA (PMID 34911549)
- [Air Pollutants results in increased abundance of Ozone] which results in decreased expression of MCF2L mRNA (PMID 27106289)
- [Air Pollutants results in increased abundance of [Ozone co-treated with Soot]] which results in decreased expression of MCHR1 mRNA (PMID 34911549)
- [Air Pollutants results in increased abundance of [Ozone co-treated with Soot]] which results in increased expression of MCIDAS mRNA (PMID 34911549)
- [Air Pollutants results in increased abundance of Ozone] which results in increased expression of MCIDAS mRNA (PMID 34911549)
- [Air Pollutants results in increased abundance of [Ozone co-treated with Soot]] which results in increased expression of MCM10 mRNA (PMID 34911549)
- [Air Pollutants results in increased abundance of Ozone] which results in increased expression of MCM10 mRNA (PMID 27106289, 34911549)
- [Air Pollutants results in increased abundance of [Ozone co-treated with Soot]] which results in increased expression of MCM2 mRNA (PMID 34911549)
- [Air Pollutants results in increased abundance of Ozone] which results in increased expression of MCM2 mRNA (PMID 34911549)
- [Air Pollutants results in increased abundance of [Ozone co-treated with Soot]] which results in increased expression of MCM3 mRNA (PMID 34911549)
- [Air Pollutants results in increased abundance of Ozone] which results in increased expression of MCM3 mRNA (PMID 27106289, 34911549)
- [Air Pollutants results in increased abundance of [Ozone co-treated with Soot]] which results in increased expression of MCM4 mRNA (PMID 34911549)
- [Air Pollutants results in increased abundance of Ozone] which results in increased expression of MCM4 mRNA (PMID 34911549)
- [Air Pollutants results in increased abundance of [Ozone co-treated with Soot]] which results in increased expression of MCM5 mRNA (PMID 34911549)
- [Air Pollutants results in increased abundance of Ozone] which results in increased expression of MCM5 mRNA (PMID 27106289, 34911549)
- [NOTCH3 gene mutant form affects the susceptibility to Ozone] which results in increased expression of MCM5 mRNA (PMID 25658374)
- [Air Pollutants results in increased abundance of [Ozone co-treated with Soot]] which results in increased expression of MCM6 mRNA (PMID 34911549)
- [Air Pollutants results in increased abundance of Ozone] which results in increased expression of MCM6 mRNA (PMID 34911549)
- [NOTCH3 gene mutant form affects the susceptibility to Ozone] which affects the expression of MCM6 mRNA (PMID 25658374)
- [Air Pollutants results in increased abundance of [Ozone co-treated with Soot]] which results in increased expression of MCM7 mRNA (PMID 34911549)
- [Air Pollutants results in increased abundance of Ozone] which results in increased expression of MCM7 mRNA (PMID 34911549)
- [Air Pollutants results in increased abundance of [Ozone co-treated with Soot]] which results in increased expression of MCM8 mRNA (PMID 34911549)
- [Air Pollutants results in increased abundance of Ozone] which results in increased expression of MCM8 mRNA (PMID 34911549)
- [Air Pollutants results in increased abundance of Ozone] which results in increased expression of MCOLN3 mRNA (PMID 34911549)
- [Air Pollutants results in increased abundance of [Ozone co-treated with Soot]] which results in increased expression of MCPH1 mRNA (PMID 34911549)
- [Air Pollutants results in increased abundance of Ozone] which results in increased expression of MCPH1 mRNA (PMID 34911549)
- [Air Pollutants results in increased abundance of Ozone] which results in increased expression of MDH1 mRNA (PMID 34911549)
- [Air Pollutants results in increased abundance of [Ozone co-treated with Soot]] which results in increased expression of MDM1 mRNA (PMID 34911549)
- [Air Pollutants results in increased abundance of Ozone] which results in decreased expression of MDM1 mRNA (PMID 27106289)
- [Air Pollutants results in increased abundance of Ozone] which results in increased expression of MDM1 mRNA (PMID 34911549)
- [Air Pollutants results in increased abundance of [Ozone co-treated with Soot]] which results in increased expression of MDP1 mRNA (PMID 34911549)
- [Air Pollutants results in increased abundance of [Ozone co-treated with Soot]] which results in increased expression of ME2 mRNA (PMID 34911549)
- [Air Pollutants results in increased abundance of Ozone] which results in increased expression of ME2 mRNA (PMID 34911549)
- [Air Pollutants results in increased abundance of [Ozone co-treated with Soot]] which results in increased expression of MEDAG mRNA (PMID 34911549)
- [Air Pollutants results in increased abundance of Ozone] which results in increased expression of MEDAG mRNA (PMID 34911549)
- [Air Pollutants results in increased abundance of [Ozone co-treated with Soot]] which results in decreased expression of MEFV mRNA (PMID 34911549)
- [Air Pollutants results in increased abundance of Ozone] which results in decreased expression of MEFV mRNA (PMID 34911549)
- [Air Pollutants results in increased abundance of Ozone] which results in decreased expression of MEG3 mRNA (PMID 27106289)
- [Air Pollutants results in increased abundance of Ozone] which results in decreased expression of MEGF10 mRNA (PMID 27106289)
- [Air Pollutants results in increased abundance of Ozone] which results in increased expression of MEGF11 mRNA (PMID 27106289)
- [Air Pollutants results in increased abundance of [Ozone co-treated with Soot]] which results in increased expression of MEIG1 mRNA (PMID 34911549)
- [Air Pollutants results in increased abundance of [Ozone co-treated with Soot]] which results in decreased expression of MEIS1 mRNA (PMID 34911549)
- [Air Pollutants results in increased abundance of Ozone] which results in decreased expression of MEIS1 mRNA (PMID 34911549)
- [Air Pollutants results in increased abundance of [Ozone co-treated with Soot]] which results in decreased expression of MEIS2 mRNA (PMID 34911549)
- [Air Pollutants results in increased abundance of Ozone] which results in decreased expression of MEIS2 mRNA (PMID 27106289, 34911549)
- [Air Pollutants results in increased abundance of [Ozone co-treated with Soot]] which results in increased expression of MELK mRNA (PMID 34911549)
- [Air Pollutants results in increased abundance of Ozone] which results in increased expression of MELK mRNA (PMID 27106289, 34911549)
- [Air Pollutants results in increased abundance of [Ozone co-treated with Soot]] which results in decreased expression of MEOX1 mRNA (PMID 34911549)
- [Air Pollutants results in increased abundance of [Ozone co-treated with Soot]] which results in decreased expression of MERTK mRNA (PMID 34911549)
- [Air Pollutants results in increased abundance of Ozone] which results in decreased expression of MERTK mRNA (PMID 34911549)
- [Air Pollutants results in increased abundance of [Ozone co-treated with Soot]] which results in decreased expression of MESP1 mRNA (PMID 34911549)
- [Air Pollutants results in increased abundance of Ozone] which results in decreased expression of MESP1 mRNA (PMID 27106289, 34911549)
- [Air Pollutants results in increased abundance of [Ozone co-treated with Soot]] which results in increased expression of METTL1 mRNA (PMID 34911549)
- [Air Pollutants results in increased abundance of [Ozone co-treated with Soot]] which results in increased expression of METTL15 mRNA (PMID 34911549)
- [Air Pollutants results in increased abundance of [Ozone co-treated with Soot]] which results in decreased expression of METTL24 mRNA (PMID 34911549)
- [Air Pollutants results in increased abundance of [Ozone co-treated with Soot]] which results in decreased expression of METTL25B mRNA (PMID 34911549)
- [Air Pollutants results in increased abundance of Ozone] which results in decreased expression of METTL25B mRNA (PMID 34911549)
- [Air Pollutants results in increased abundance of Ozone] which results in decreased expression of METTL3 mRNA (PMID 34911549)
- [NOTCH3 gene mutant form affects the susceptibility to Ozone] which results in decreased expression of MEX3B mRNA (PMID 25658374)
- [Air Pollutants results in increased abundance of [Ozone co-treated with Soot]] which results in decreased expression of MFAP2 mRNA (PMID 34911549)
- 3-(4-t-butylphenyl)-N-(2,3-dihydrobenzo(b)(1,4)dioxin-6-yl)acrylamide inhibits the reaction [Ozone results in increased expression of MFF protein] (PMID 35928613)
- A 967079 inhibits the reaction [Ozone results in increased expression of MFF protein] (PMID 35928613)
- A 967079 inhibits the reaction [Ozone results in decreased expression of MFN2 protein] (PMID 35928613)
- [Air Pollutants results in increased abundance of [Ozone co-treated with Soot]] which results in decreased expression of MFNG mRNA (PMID 34911549)
- [Air Pollutants results in increased abundance of [Ozone co-treated with Soot]] which results in increased expression of MFSD13A mRNA (PMID 34911549)
- [NOTCH4 gene mutant form affects the susceptibility to Ozone] which affects the expression of MFSD2 mRNA (PMID 25658374)
- [Air Pollutants results in increased abundance of [Ozone co-treated with Soot]] which results in increased expression of MFSD2A mRNA (PMID 34911549)
- [Air Pollutants results in increased abundance of Ozone] which results in increased expression of MFSD2A mRNA (PMID 27106289)
- [Air Pollutants results in increased abundance of [Ozone co-treated with Soot]] which results in increased expression of MFSD9 mRNA (PMID 34911549)
- [Air Pollutants results in increased abundance of Ozone] which results in increased expression of MFSD9 mRNA (PMID 34911549)
- [Air Pollutants results in increased abundance of [Ozone co-treated with Soot]] which results in decreased expression of MGL2 mRNA (PMID 34911549)
- [Air Pollutants results in increased abundance of [Ozone co-treated with Soot]] which results in decreased expression of MGLL mRNA (PMID 34911549)
- [Air Pollutants results in increased abundance of Ozone] which results in decreased expression of MGLL mRNA (PMID 34911549)
- [Air Pollutants results in increased abundance of [Ozone co-treated with Soot]] which results in increased expression of MGMT mRNA (PMID 34911549)
- [Air Pollutants results in increased abundance of [Ozone co-treated with Soot]] which results in increased expression of MGST2 mRNA (PMID 34911549)
- [Air Pollutants results in increased abundance of [Ozone co-treated with Soot]] which results in increased expression of MGST3 mRNA (PMID 34911549)
- [Air Pollutants results in increased abundance of [Ozone co-treated with Soot]] which results in decreased expression of MIB2 mRNA (PMID 34911549)
- [Air Pollutants results in increased abundance of Ozone] which results in decreased expression of MICALCL mRNA (PMID 27106289)
- [Air Pollutants results in increased abundance of [Ozone co-treated with Soot]] which results in increased expression of MICOS10 mRNA (PMID 34911549)
- [Air Pollutants results in increased abundance of [Ozone co-treated with Soot]] which results in decreased expression of MID2 mRNA (PMID 34911549)
- [Air Pollutants results in increased abundance of [Ozone co-treated with Soot]] which results in decreased expression of MIDEAS mRNA (PMID 34911549)
- 3-(4-hydroxyphenyl)-4,5-dihydro-5-isoxazoleacetic acid methyl ester inhibits the reaction [Ozone results in increased expression of and results in increased secretion of MIF protein] (PMID 26752192)
- [Air Pollutants results in increased abundance of [Ozone co-treated with Soot]] which results in increased expression of MIF mRNA (PMID 34911549)
- Ozone results in increased expression of and results in increased secretion of MIF protein (PMID 26752192)
- [Air Pollutants results in increased abundance of [Ozone co-treated with Soot]] which results in decreased expression of MINK1 mRNA (PMID 34911549)
- [Air Pollutants results in increased abundance of [Ozone co-treated with Soot]] which results in increased expression of MIS18A mRNA (PMID 34911549)
- [Air Pollutants results in increased abundance of [Ozone co-treated with Soot]] which results in increased expression of MIS18BP1 mRNA (PMID 34911549)
- [Air Pollutants results in increased abundance of Ozone] which results in increased expression of MIS18BP1 mRNA (PMID 27106289, 34911549)
- [Air Pollutants results in increased abundance of [Ozone co-treated with Soot]] which results in increased expression of MIX23 mRNA (PMID 34911549)
- [Air Pollutants results in increased abundance of [Ozone co-treated with Soot]] which results in increased expression of MKI67 mRNA (PMID 34911549)
- [Air Pollutants results in increased abundance of [Ozone co-treated with Soot]] which results in increased expression of MKI67 protein (PMID 34911549)
- [Air Pollutants results in increased abundance of Ozone] which results in increased expression of MKI67 mRNA (PMID 27106289, 34911549)
- [NOTCH3 gene mutant form affects the susceptibility to Ozone] which results in increased expression of MKI67 mRNA (PMID 25658374)
- TTPA protein affects the reaction [Ozone results in increased expression of MKI67 mRNA] (PMID 19555225)
- [Air Pollutants results in increased abundance of [Ozone co-treated with Soot]] which results in decreased expression of MKRN1 mRNA (PMID 34911549)
- [Air Pollutants results in increased abundance of Ozone] which results in decreased expression of MKRN1 mRNA (PMID 34911549)
- [Air Pollutants results in increased abundance of Ozone] which results in increased expression of MKRN2OS mRNA (PMID 34911549)
- [Air Pollutants results in increased abundance of [Ozone co-treated with Soot]] which results in increased expression of MLF1 mRNA (PMID 34911549)
- [Air Pollutants results in increased abundance of [Ozone co-treated with Soot]] which results in decreased expression of MLLT6 mRNA (PMID 34911549)
- [Air Pollutants results in increased abundance of [Ozone co-treated with Soot]] which results in increased expression of MLPH mRNA (PMID 34911549)
- [Air Pollutants results in increased abundance of [Ozone co-treated with Soot]] which results in decreased expression of MLXIP mRNA (PMID 34911549)
- [Air Pollutants results in increased abundance of [Ozone co-treated with Soot]] which results in increased expression of MMACHC mRNA (PMID 34911549)
- [Air Pollutants results in increased abundance of Ozone] which results in increased expression of MMGT1 mRNA (PMID 34911549)
- [Air Pollutants results in increased abundance of [Ozone co-treated with Soot]] which results in increased expression of MMP11 mRNA (PMID 34911549)
- [Air Pollutants results in increased abundance of [Ozone co-treated with Soot]] which results in increased expression of MMP12 mRNA (PMID 34911549)
- [Air Pollutants results in increased abundance of Ozone] which results in increased expression of MMP12 mRNA (PMID 27106289, 34911549)
- [Vehicle Emissions results in increased abundance of Ozone] which results in increased expression of MMP12 protein (PMID 21355040)
- [Air Pollutants results in increased abundance of Ozone] which results in increased expression of MMP13 protein (PMID 23019345)
- [Air Pollutants results in increased abundance of [Ozone co-treated with Soot]] which results in increased expression of MMP14 mRNA (PMID 34911549)
- [Air Pollutants results in increased abundance of Ozone] which results in increased expression of MMP14 mRNA (PMID 34911549)
- [Air Pollutants results in increased abundance of [Ozone co-treated with Soot]] which results in decreased expression of MMP15 mRNA (PMID 34911549)
- [Air Pollutants results in increased abundance of Ozone] which results in decreased expression of MMP16 mRNA (PMID 34911549)
- [Air Pollutants results in increased abundance of Ozone] which results in increased expression of MMP2 mRNA (PMID 34911549)
- MMP9 gene mutant form promotes the reaction [Ozone results in increased activity of MMP2 protein] (PMID 18007984)
- [Air Pollutants results in increased abundance of Ozone] which results in decreased expression of MMP21 mRNA (PMID 27106289)
- [Air Pollutants results in increased abundance of Ozone] which results in increased expression of MMP25 mRNA (PMID 27106289)
- [Air Pollutants results in increased abundance of [Ozone co-treated with Soot]] which results in decreased expression of MMP28 mRNA (PMID 34911549)
- [Air Pollutants results in increased abundance of Ozone] which results in decreased expression of MMP28 mRNA (PMID 34911549)
- [Air Pollutants results in increased abundance of Ozone] which results in increased expression of MMP3 mRNA (PMID 34911549)
- [Air Pollutants results in increased abundance of [Ozone co-treated with Soot]] which results in increased expression of MMP8 mRNA (PMID 34911549)
- [Air Pollutants results in increased abundance of Ozone] which results in increased expression of MMP9 mRNA (PMID 26731380)
- MMP9 protein results in decreased susceptibility to Ozone (PMID 18007984)
- sodium bisulfide inhibits the reaction [[Air Pollutants results in increased abundance of Ozone] which results in increased expression of MMP9 mRNA] (PMID 26731380)
- [Air Pollutants results in increased abundance of Ozone] which results in decreased expression of MMRN2 mRNA (PMID 34911549)
- [Air Pollutants results in increased abundance of [Ozone co-treated with Soot]] which results in increased expression of MMS22L mRNA (PMID 34911549)
- [Air Pollutants results in increased abundance of Ozone] which results in increased expression of MMS22L mRNA (PMID 27106289)
- [NOTCH3 gene mutant form affects the susceptibility to Ozone] which results in increased expression of MMS22L mRNA (PMID 25658374)
- [Air Pollutants results in increased abundance of [Ozone co-treated with Soot]] which results in increased expression of MND1 mRNA (PMID 34911549)
- [Air Pollutants results in increased abundance of [Ozone co-treated with Soot]] which results in decreased expression of MNDAL mRNA (PMID 34911549)
- [Air Pollutants results in increased abundance of [Ozone co-treated with Soot]] which results in increased expression of MNS1 mRNA (PMID 34911549)
- [Air Pollutants results in increased abundance of [Ozone co-treated with Soot]] which results in decreased expression of MOCS1 mRNA (PMID 34911549)
- [Air Pollutants results in increased abundance of [Ozone co-treated with Soot]] which results in increased expression of MORC1 mRNA (PMID 34911549)
- [Air Pollutants results in increased abundance of [Ozone co-treated with Soot]] which results in increased expression of MORN4 mRNA (PMID 34911549)
- [Air Pollutants results in increased abundance of [Ozone co-treated with Soot]] which results in increased expression of MORN5 mRNA (PMID 34911549)
- [Air Pollutants results in increased abundance of Ozone] which results in increased expression of MORN5 mRNA (PMID 34911549)
- [Air Pollutants results in increased abundance of [Ozone co-treated with Soot]] which results in decreased expression of MPDZ mRNA (PMID 34911549)
- [Air Pollutants results in increased abundance of [Ozone co-treated with Soot]] which affects the expression of MPEG1 mRNA (PMID 34911549)
- [Air Pollutants results in increased abundance of Ozone] which results in increased expression of MPEG1 mRNA (PMID 34911549)
- [Air Pollutants results in increased abundance of [Ozone co-treated with Soot]] which results in increased expression of MPI mRNA (PMID 34911549)
- [Air Pollutants results in increased abundance of [Ozone co-treated with Soot]] which results in decreased expression of MPIG6B mRNA (PMID 34911549)
- [Air Pollutants results in increased abundance of Ozone] which results in decreased expression of MPIG6B mRNA (PMID 34911549)
- [Air Pollutants results in increased abundance of Ozone] which results in increased expression of MPP7 mRNA (PMID 34911549)
- [Air Pollutants results in increased abundance of [Ozone co-treated with Soot]] which results in decreased expression of MPPED2 mRNA (PMID 34911549)
- [Air Pollutants results in increased abundance of Ozone] which results in decreased expression of MPPED2 mRNA (PMID 27106289)
- [Air Pollutants results in increased abundance of Ozone] which results in decreased expression of MPV17L mRNA (PMID 27106289)
- [Air Pollutants results in increased abundance of [Ozone co-treated with Soot]] which results in increased expression of MPZL2 mRNA (PMID 34911549)
- [Air Pollutants results in increased abundance of Ozone] which results in increased expression of MPZL2 mRNA (PMID 34911549)
- [Air Pollutants results in increased abundance of [Ozone co-treated with Soot]] which results in increased expression of MPZL3 mRNA (PMID 34911549)
- [Air Pollutants results in increased abundance of Ozone] which results in decreased expression of MPZL3 mRNA (PMID 27106289)
- [Air Pollutants results in increased abundance of [Ozone co-treated with Soot]] which results in decreased expression of MRAP mRNA (PMID 34911549)
- [Air Pollutants results in increased abundance of Ozone] which results in decreased expression of MRAP mRNA (PMID 34911549)
- [Air Pollutants results in increased abundance of [Ozone co-treated with Soot]] which results in decreased expression of MRC2 mRNA (PMID 34911549)
- [Air Pollutants results in increased abundance of [Ozone co-treated with Soot]] which results in increased expression of MRE11A mRNA (PMID 34911549)
- [Air Pollutants results in increased abundance of Ozone] which results in increased expression of MRE11A mRNA (PMID 34911549)
- [Air Pollutants results in increased abundance of [Ozone co-treated with Soot]] which results in increased expression of MRNIP mRNA (PMID 34911549)
- [Air Pollutants results in increased abundance of [Ozone co-treated with Soot]] which results in increased expression of MRPL12 mRNA (PMID 34911549)
- [Air Pollutants results in increased abundance of [Ozone co-treated with Soot]] which results in increased expression of MRPL16 mRNA (PMID 34911549)
- [Air Pollutants results in increased abundance of [Ozone co-treated with Soot]] which results in increased expression of MRPL17 mRNA (PMID 34911549)
- [Air Pollutants results in increased abundance of Ozone] which results in increased expression of MRPL19 mRNA (PMID 34911549)
- [Air Pollutants results in increased abundance of [Ozone co-treated with Soot]] which results in increased expression of MRPL27 mRNA (PMID 34911549)
- [Air Pollutants results in increased abundance of [Ozone co-treated with Soot]] which results in increased expression of MRPL28 mRNA (PMID 34911549)
- [Air Pollutants results in increased abundance of [Ozone co-treated with Soot]] which results in increased expression of MRPL32 mRNA (PMID 34911549)
- [Air Pollutants results in increased abundance of [Ozone co-treated with Soot]] which results in increased expression of MRPL51 mRNA (PMID 34911549)
- [Air Pollutants results in increased abundance of [Ozone co-treated with Soot]] which results in increased expression of MRPL53 mRNA (PMID 34911549)
- [Air Pollutants results in increased abundance of [Ozone co-treated with Soot]] which results in increased expression of MRPL54 mRNA (PMID 34911549)
- [Air Pollutants results in increased abundance of [Ozone co-treated with Soot]] which results in increased expression of MRPS10 mRNA (PMID 34911549)
- [Air Pollutants results in increased abundance of [Ozone co-treated with Soot]] which results in increased expression of MRPS18B mRNA (PMID 34911549)
- [Air Pollutants results in increased abundance of [Ozone co-treated with Soot]] which results in increased expression of MRPS2 mRNA (PMID 34911549)
- [Air Pollutants results in increased abundance of [Ozone co-treated with Soot]] which results in increased expression of MRPS22 mRNA (PMID 34911549)
- [Air Pollutants results in increased abundance of [Ozone co-treated with Soot]] which results in increased expression of MRPS25 mRNA (PMID 34911549)
- [Air Pollutants results in increased abundance of [Ozone co-treated with Soot]] which results in increased expression of MRPS35 mRNA (PMID 34911549)
- [Air Pollutants results in increased abundance of [Ozone co-treated with Soot]] which results in increased expression of MRPS36 mRNA (PMID 34911549)
- [Air Pollutants results in increased abundance of [Ozone co-treated with Soot]] which results in increased expression of MRTO4 mRNA (PMID 34911549)
- [Air Pollutants results in increased abundance of [Ozone co-treated with Soot]] which results in decreased expression of MS4A1 mRNA (PMID 34911549)
- [Air Pollutants results in increased abundance of Ozone] which results in decreased expression of MS4A10 mRNA (PMID 27106289)
- [Air Pollutants results in increased abundance of [Ozone co-treated with Soot]] which results in decreased expression of MS4A4B mRNA (PMID 34911549)
- [Air Pollutants results in increased abundance of Ozone] which results in decreased expression of MS4A4B mRNA (PMID 34911549)
- [Air Pollutants results in increased abundance of [Ozone co-treated with Soot]] which results in decreased expression of MS4A4D mRNA (PMID 34911549)
- [Air Pollutants results in increased abundance of Ozone] which results in decreased expression of MS4A4D mRNA (PMID 34911549)
- [Air Pollutants results in increased abundance of [Ozone co-treated with Soot]] which results in decreased expression of MS4A6B mRNA (PMID 34911549)
- [Air Pollutants results in increased abundance of [Ozone co-treated with Soot]] which results in decreased expression of MS4A6C mRNA (PMID 34911549)
